# LacR regulon

Organism: Streptococcus dysgalactiae subsp. equisimilis GGS_124
Source: RegPrecise 3
Regulator type: Transcription factor
Regulation mode: repressor
Size: 4 genes in 2 operons
Method: comparative genomics reconstruction; positions are relative to the first gene's start codon

Regulated operons:
Operon gatA-gatB-gatC
  Site: ATAAAACAA-(1)-AATAAACAA at -155 (score 8.6)
  gatA (SDEG_1766): Galactose-specific PTS, EIIA component (EC 2.7.1.69)
  gatB (SDEG_1765): Galactose-specific PTS, EIIB component (EC 2.7.1.69)
  gatC (SDEG_1764): Galactose-specific PTS, EIIC component (EC 2.7.1.69)
Operon lacR
  Site: TTGTTTATT-(1)-TTGTTTTAT at -97 (score -1.4)
  lacR (SDEG_1767): Lactose utilization transcriptional regulator LacR, DeoR family

Biological process: Lactose utilization; Galactose utilization
Effector: D-galactose-6-phosphate
Regulator family: DeoR
Regulator locus tag: SDEG_1767
Regulog: LacR - Streptococcaceae
